aldose 1-dehydrogenase [NAD(P)+]
KEGG ortholog K18125
Symbol: ssgdh
EC: 1.1.1.359

Reactions catalysed
- D-Galactose + NADP+ <=> D-Galactono-1,5-lactone + NADPH + H+ (R01096)
- D-Glucose + NADP+ <=> D-Glucono-1,5-lactone + NADPH + H+ (R07147)
- D-Galactose + NAD+ <=> D-Galactono-1,5-lactone + NADH + H+ (R08544)

Pathways
- Pentose phosphate pathway (map00030)
- Galactose metabolism (map00052)
- Metabolic pathways (map01100)
- Biosynthesis of secondary metabolites (map01110)
- Carbon metabolism (map01200)

Functional classification
- Enzymes > 1. Oxidoreductases > 1.1  Acting on the CH-OH group of donors > 1.1.1  With NAD+ or NADP+ as acceptor > 1.1.1.359  aldose 1-dehydrogenase [NAD(P)+]

Cross-references
- COG: COG1063

References
- Lamble HJ et al. Metabolic pathway promiscuity in the archaeon Sulfolobus solfataricus revealed by studies on glucose dehydrogenase and 2-keto-3-deoxygluconate aldolase. J Biol Chem 278:34066-72 (2003) doi:10.1074/jbc.M305818200
- Haferkamp P et al. An additional glucose dehydrogenase from Sulfolobus solfataricus: fine-tuning of sugar degradation? Biochem Soc Trans 39:77-81 (2011) doi:10.1042/BST0390077
